One subsystem of iCstrKCNa01FB23 (BioModels MODEL2304270005), a genome-scale metabolic model of Corynebacterium striatum: 8 reactions and 8 genes.

1. 3-oxoadipyl-CoA thiolase, EC 2.3.1.174
   CoA + 3-Oxoadipyl-CoA -> Acetyl-CoA + Succinyl-CoA  (cytosol)
   Genes: WP_086890533 or WP_086891914

2. Acetyl-CoA C-acetyltransferase, EC 2.3.1.9
   2 Acetyl-CoA <-> Acetoacetyl-CoA + CoA  (cytosol)
   Genes: WP_086890533 or WP_086890755 or WP_086891914

3. 3-ketoacyl-CoA thiolase, EC 2.3.1.9
   Acetoacetyl-CoA + CoA -> 2 Acetyl-CoA  (cytosol)
   Genes: WP_086890755

4. Catechol 2 3 dioxygenase, EC 1.13.11.2
   O2 + Catechol -> 2-Hydroxymuconate semialdehyde + H+  (cytosol)
   Genes: WP_086890502

5. 2 hydroxymuconic semi aldehyde, EC 3.7.1.9
   H2O + 2-Hydroxymuconate semialdehyde -> Formate + H+ + 2-Oxopent-4-enoate  (cytosol)

6. 2-oxopent-4-enoate hydratase, EC 4.2.1.80
   H2O + 2-Oxopent-4-enoate -> 4-Hydroxy-2-oxopentanoate  (cytosol)
   Genes: WP_086890503

7. HOPNTAL3, EC 4.1.3.39
   4-Hydroxy-2-oxopentanoate -> Acetaldehyde + Pyruvate  (cytosol)

8. 3-hydroxyacyl-CoA dehydratase (3-hydroxybutanoyl-CoA), EC 4.2.1.55
   (S)-3-Hydroxybutanoyl-CoA <-> Crotonoyl-CoA + H2O  (cytosol)
   Genes: WP_049146700 or WP_049146705 or WP_086890687

Genes: WP_086890533, WP_086891914, WP_086890755, WP_086890502, WP_049146700, WP_049146705, WP_086890687, WP_086890503

Subsystem: Benzoate degradation